Causal activity model. Organism: Pseudomonas aeruginosa PAO1.

1. L-lyxonate dehydratase activity, enabled by lyxD [GO:0000024]
   L-lyxonate => 2-dehydro-3-deoxy-L-arabinonate [GO:0000024]
   occurs in: cytosol [PMID 24831290]
   part of: carbohydrate catabolic process (part of generation of precursor metabolites and energy) [PMID 24831290]
2. 2-dehydro-3-deoxy-L-arabinonate dehydratase activity, enabled by kdaD [PMID 24831290]
   2-dehydro-3-deoxy-L-arabinonate => 2,5-dioxopentanoate
   occurs in: cytosol [PMID 24831290]
   part of: carbohydrate catabolic process (part of generation of precursor metabolites and energy) [PMID 24831290]
3. 2,5-dioxovalerate dehydrogenase (NAD+) activity, enabled by PA2217 [PMID 24831290]
   2,5-dioxopentanoate => 2-oxoglutarate(2-) [PMID 24831290]
   occurs in: cytosol [PMID 24831290]
   part of: carbohydrate catabolic process (part of generation of precursor metabolites and energy) [PMID 24831290]

Gene products: PA2217, kdaD, lyxD

Model: L-lyxonate catabolism (P. aeruginosa)